Text mining of the figure suggests these Homo sapiens genes: MAVS, TRAF2, TRAF5, TRAF6, TBK1, IRF3

Caption: Schematic model of FIPV nsp5-mediated inhibition of the type I IFN signaling pathway during FIPV infection. RIG-I and MDA5 play nonredundant roles in cytosolic RNA sensing by recognizing different groups of viral RNAs. RIG-I and MDA5 activation induce the polymerization of MAVS, which in turn recruits and activates E3 ligases TRAF2, TRAF3, TRAF5, and TRAF6. These E3 ligases then synthesize polyubiquitin chains that are sensed by NEMO through its ubiquitin-binding domains. NEMO then interacts with TANK and recruits TBK1 and IκB kinase complex (IKKε) to the MAVS polymer, where the kinases phosphorylate IRF3, leading to the induction of type I IFN. However, the FIPV nsp5-mediated NEMO cleavage disrupted the interaction between TANK and NEMO, which reduced the phosphorylation of IRF3, leading to the inhibition of type I IFN production.
Paper: Feline Infectious Peritonitis Virus Nsp5 Inhibits Type I Interferon Production by Cleaving NEMO at Multiple Sites. Si Chen, et al. Viruses. 2020 Jan;12(1):43. PMC7019732, F6
Pathway figure: FIPV nsp5-mediated inhibition of the type I IFN signaling pathway during FIPV infection
